ippk (ZFIN:ZDB-GENE-050327-41)
GO-CAM causal activity model. Organism: Danio rerio.

Annotated activities:
- ippk has inositol-1,3,4,5,6-pentakisphosphate 2-kinase activity [direct assay: PMID 15992547]
- ippk acts causally upstream of or within determination of left/right symmetry [mutant phenotype: PMID 15992547]
- ippk acts causally upstream of or within melanosome transport [mutant phenotype: PMID 18056639]
- ippk acts causally upstream of or within epithelial cilium movement involved in determination of left/right asymmetry [genetic interaction: PMID 28035044]
Other statements:
- ippk (located in centrosome) [direct assay: PMID 18056639]
- ippk (located in ciliary basal body) [direct assay: PMID 18056639]